A KEGG ortholog group

The ortholog described above: transmembrane protein 145
KEGG ortholog K28972
Symbol: TMEM145

Genes in model organisms:
Homo sapiens (human): TMEM145
Drosophila melanogaster (fruit fly): CG9304
Rattus norvegicus (rat): Tmem145
